An enzyme

This enzyme is Transferred to 2.7.11.14.
EC 2.7.1.125
Class: Transferases > Transferring phosphorus-containing groups > Phosphotransferases with an alcohol group as acceptor

Comment:
* Transferred entry: rhodopsin kinase. Now EC 2.7.11.14, rhodopsin kinase

History:
* EC 2.7.1.125 created 1989 (EC 2.7.1.97 created 1978, incorporated 1992), deleted 2005
